Diethyl (2S,3R)-2-methyl-3-hydroxysuccinate
KEGG compound C04587

Properties
- Formula: C9H16O5
- Exact mass: 204.0998
- Mol weight: 204.2203

Cross-references
- PubChem: 7187
- NIKKAJI: J2.752.142H
